Increase, Lipid degradation
Key event 2347, AOP-Wiki

Level of organisation: Cellular
Upstream events: Activation, FOXO
Downstream events: Increase, Liver steatosis

Part of:
- DBDPE-induced DNA damage increase in liver leading to Non-alcoholic fatty liver disease via liver steatosis and inhibition of regeneration (AOP 591, as key event)